Candidate Homo sapiens genes, from OCR of the figure and alias matching: RHO, CTNNB1, DVL1, LRP4, MUSK
Candidate Mus musculus genes, from OCR of the figure and alias matching: Wnt3a, Wnt3, Rho, Ctnnb1, Dvl1, Lrp4, Musk

Caption: Canonical and non-canonical Wnt pathways exert opposite effects on the formation of the vertebrate NMJ. The noncanonical Wnt cascade (left panel) has a positive role on postsynaptic development. Wnt3 activates Rac1 and induces the formation of AChR microclusters, which are then converted to stable and large clusters in the presence of Agrin. In contrast, activation of the canonical Wnt pathway (right panel) has a negative effect on NMJ formation. Wnt3a, through β-catenin, inhibits the expression of Rapsyn resulting in the dispersal of AChR clusters.
Paper: Postsynaptic Assembly: A Role for Wnt Signaling. Eleanna Stamatakou, et al. Dev Neurobiol. 2014 Jan;74(8):818-827. PMC4237178, F4
Pathway figure: Canonical and non-canonical Wnt pathways exert opposite effects on the formation of the vertebrate NMJ
